Pathway: farnesyl diphosphate biosynthesis
Organism: Diaporthe amygdali (Fusicoccum amygdali)

Class: Isoprenoid biosynthesis

Sub-pathway: farnesyl diphosphate from geranyl diphosphate and isopentenyl diphosphate
Step 1 of 1: Geranylgeranyl pyrophosphate synthase A, gene GGS-A, UniProt B2DBE8, EC 2.5.1.29, 2.5.1.10
  isopentenyl diphosphate + (2E)-geranyl diphosphate = (2E,6E)-farnesyl diphosphate + diphosphate [RHEA:19361] PMID:18391465
  isopentenyl diphosphate + (2E,6E)-farnesyl diphosphate = (2E,6E,10E)-geranylgeranyl diphosphate + diphosphate [RHEA:17653] PMID:18391465
  Cofactors: Mg(2+)
  Location: Cytoplasm
  Function: Catalyzes the trans-addition of the 2 molecules of isopentenyl diphosphate (IPP) onto geranyl diphosphate (GDP) to form geranylgeranyl pyrophosphate (GGDP). Does not catalyze the conversion of dimethylallyl diphosphate (DMAPP).
Step 1 of 1: Geranylgeranyl pyrophosphate synthase D, gene GGS-D, UniProt B2DBE9, EC 2.5.1.1, 2.5.1.29, 2.5.1.10
  isopentenyl diphosphate + dimethylallyl diphosphate = (2E)-geranyl diphosphate + diphosphate [RHEA:22408] PMID:18391465
  isopentenyl diphosphate + (2E)-geranyl diphosphate = (2E,6E)-farnesyl diphosphate + diphosphate [RHEA:19361] PMID:18391465
  isopentenyl diphosphate + (2E,6E)-farnesyl diphosphate = (2E,6E,10E)-geranylgeranyl diphosphate + diphosphate [RHEA:17653] PMID:18391465
  Cofactors: Mg(2+)
  Location: Cytoplasm
